Methylchloroisothiazolinone Drug Metabolism (SMP0130643)

Organism: Homo sapiens
Category: Metabolite Pathway / Metabolic

Proteins
Solute carrier organic anion transporter family member 1B1 (SLCO1B1, Q9Y6L6)

Compounds and other labels in the diagram
Liver

Summary
Methylchloroisothiazolinone is a drug that is not metabolized by the human body as determined by current research and biotransformer analysis. Methylchloroisothiazolinone passes through the liver and is then excreted from the body mainly through the kidney.

References
PMID 29126136, PMID 10358072, PMID 10601278, PMID 10644574